Torres2019 - Contextualized P. pastoris GSMM under glucose growth and various oxygenation levels (BioModels MODEL1910040001): Reactions with no subsystem
Organism: Komagataella pastoris
28 reactions and 15 genes.

1. Acetyl-CoA:alcohol O-acetyltransferase, EC 2.3.1.84
   Acetyl-CoA + Ethanol => CoA + ethylacetate  (cytosol)

2. Alcohol Acetyltransferase (2-methylbutanol)
   Acetyl-CoA + 2-methyl-1-butanol => CoA + 2-methylbutyl acetate  (cytosol)

3. Alcohol Acetyltransferase (Phenylethanol alcohol)
   Acetyl-CoA + 2-Phenylethanol => CoA + Phenethyl acetate  (cytosol)

4. Isoamyl acetate-hydrolyzing esterase
   Acetyl-CoA + Isoamyl alcohol => CoA + Isoamyl acetate  (cytosol)

5. Isobutyl acetate-hydrolyzing esterase
   Acetyl-CoA + Isobutyl alcohol => CoA + isobutyl acetate  (cytosol)

6. Pectin hydrolase
   H2O + Pectin => D-Galacturonate  (extracellular space)

7. hydrogen peroxide reductase (thioredoxin), EC 1.11.1.15, 1.11.1.16
   H2O2 + Reduced thioredoxin => 2 H2O + Oxidized thioredoxin  (cytosol)
   Genes: COBRAProtein261 or COBRAProtein255

8. trans-aconitate 3-methyltransferase, EC 2.1.1.145
   S-Adenosyl-L-methionine + trans-Aconitate => S-Adenosyl-L-homocysteine + E-3-carboxyl-2-pentenedioate 5-methyl ester  (cytosol)
   Genes: COBRAProtein282

9. 2-deoxyglucose-6-phosphatase, EC 3.1.3.68
   H2O + 2-Deoxy-D-glucose 6-phosphate => Phosphate + 2-Deoxy-D-glucose  (cytosol)
   Genes: COBRAProtein324

10. hydrogen peroxide reductase (thioredoxin), mitochondrial, EC 1.11.1.15, 1.11.1.16
   H2O2 + Reduced thioredoxin => 2 H2O + Oxidized thioredoxin  (mitochondria)
   Genes: COBRAProtein255 or COBRAProtein325

11. Thioredoxin, nuclear, irreversible, EC 1.11.1.15, 1.11.1.16
   Reduced thioredoxin + H2O2 => 2 H2O + Oxidized thioredoxin  (nucleus)
   Genes: COBRAProtein255 or COBRAProtein326

12. hydrogen peroxide reductase (thioredoxin), peroxisomal, EC 1.11.1.15, 1.11.1.16
   H2O2 + Reduced thioredoxin <=> 2 H2O + Oxidized thioredoxin  (peroxisome)
   Genes: COBRAProtein255 or COBRAProtein327

13. Electron transfer flavoprotein-ubiquinone oxidoreductase, EC 1.5.5.1
   Ubiquinone-6 + Reduced electron-transferring flavoprotein <=> Ubiquinol-6 + Electron-transferring flavoprotein  (mitochondria)
   Genes: COBRAProtein390

14. L-ascorbate:oxygen oxidoreductase, EC 1.16.3.1
   4 H+ + Oxygen + 4 Fe2+ => 2 H2O + 4 Fe3+  (cytosol)
   Genes: COBRAProtein392 or COBRAProtein393

15. frdo, EC 1.18.1.2
   2 Oxidized ferredoxin + NADPH => H+ + 2 Reduced ferredoxin + NADP  (cytosol)
   Genes: COBRAProtein298

16. nitric oxide dioxygenase, EC 1.14.12.17
   2 Oxygen + NADH + 2 Nitric oxide <=> H+ + NAD+ + 2 Nitrate  (cytosol)
   Genes: COBRAProtein434

17. hypotaurine:NAD+ oxidoreductase, EC 1.8.1.3
   H2O + NAD+ + Hypotaurine => H+ + NADH + Taurine  (cytosol)

18. 3-Oxo-5alpha-steroid:(acceptor) delta4-oxidoreductase, EC 1.3.99.5
   NAD+ + 3-Oxo-5alpha-steroid <=> H+ + NADH + 3-Oxo-delta4-steroid  (cytosol)
   Genes: COBRAProtein76

19. 4-Nitrophenyl phosphate phosphohydrolase, EC 3.1.3.41
   H2O + 4-Nitrophenyl phosphate => H+ + Phosphate + 4-Nitrophenol  (cytosol)
   Genes: COBRAProtein341

20. 3-Mercaptopyruvate:cyanide sulfurtransferase, EC 2.8.1.2
   H+ + Sulfite + Mercaptopyruvate => Pyruvate + Thiosulfate  (cytosol)
   Genes: COBRAProtein529

21. thauDNA
   7.786 H2O + 11.031 ATP + 0.819 dAMP + 0.976 dTMP + 0.681 dCMP + 0.769 dGMP => 11.031 H+ + 11.031 Phosphate + 11.031 ADP + Thaudna  (cytosol)

22. pThau
   2.84e-05 Thaudna + 0.003 Thaurna + 0.997 Thauaa => Thau  (cytosol)

23. thaut
   Thau [cytosol] => Thau [extracellular space]

24. thauRNA
   4.374 H2O + 7.499 ATP + 0.94 AMP + 0.789 UMP + 0.656 GMP + 0.74 CMP => 7.499 H+ + 7.499 Phosphate + 7.499 ADP + Thaurna  (cytosol)

25. thauAA
   39.786 H2O + 0.157 L-Glutamine + 0.354 L-Glutamate + 39.786 ATP + 0.079 L-Methionine + 0.591 L-Serine + 0.748 L-Alanine + 0.551 L-Aspartate + 0.945 Glycine + 0.354 L-Asparagine + 0.512 L-Arginine + 0.118 L-Tryptophan + 0.63 L-Phenylalanine + 0.433 L-Lysine + 0.315 L-Tyrosine + 0.906 L-Threonine + 0.669 L-Cysteine + 0.669 L-Leucine + 0.394 L-Valine + 0.512 L-Proline + 0.315 L-Isoleucine => 39.786 H+ + 39.786 Phosphate + 39.786 ADP + Thauaa  (cytosol)

26. biomass glucose growth L condition
   94.7895 H2O + 94.7895 ATP + 0.062 Lipids + 0.37 Protein + 0.369 Carbohydrates + 0.066 RNA + 0.0013 DNA + Cofactors and small molecules => 94.7895 H+ + 94.7895 Phosphate + 94.7895 ADP + Biomass  (cytosol)

27. biomass glucose growth M condition
   75.2677 H2O + 75.2677 ATP + 0.062 Lipids + 0.37 Protein + 0.369 Carbohydrates + 0.066 RNA + 0.0013 DNA + Cofactors and small molecules => 75.2677 H+ + 75.2677 Phosphate + 75.2677 ADP + Biomass  (cytosol)

28. biomass glucose growth E condition
   65.7231 H2O + 65.7231 ATP + 0.062 Lipids + 0.37 Protein + 0.369 Carbohydrates + 0.066 RNA + 0.0013 DNA + Cofactors and small molecules => 65.7231 H+ + 65.7231 Phosphate + 65.7231 ADP + Biomass  (cytosol)